Reaction: codeine (MNXM729654) = norcodeine (MNXM8946)
Not balanced or not checked.
Compounds:
- codeine (MNXM729654; chebi:57871), C18H22NO3, charge 1, SMILES COC1=CC=C2C[C@@H]3[C@@H]4C=C[C@H](O)[C@@H]5OC1=C2[C@]45CC[NH+]3C
- norcodeine (MNXM8946; chebi:80579), C17H19NO3, charge 0, SMILES COC1=CC=C2C[C@H]3NCC[C@]45C2=C1O[C@H]4[C@@H](O)C=C[C@@H]35

The same reaction in each source database:
- ModelSEED: Codeine = Norcodeine

Names: cytochrome P450, CYP711 clan  [SP:A8ITR3_CHLRE]; R_R08264_c; cytochrome P450, CYP711 clan [SP:A8ITR3_CHLRE]; unspecific monooxygenase
EC numbers: 1.14.14.1 (unspecific monooxygenase)
Source identifiers: ModelSEED rxn11792
MetaNetX MNXR136737
